MNXR186428: reaction in the MetaNetX namespace

Reaction: 4-(hydroxymethyl)-3-(5-methylhexanoyl)-5H-furan-2-one + H2O = 3-hydroxy-2-oxopropyl 7-methyl-3-oxooctanoate
Mass and charge balanced.

The same reaction in each source database:
- MetaCyc RXN-18644: 3-hydroxy-2-oxopropyl 7-methyl-3-oxooctanoate => 4-(hydroxymethyl)-3-(5-methylhexanoyl)-5H-furan-2-one + H2O
- ModelSEED rxn45665: 3-hydroxy-2-oxopropyl 7-methyl-3-oxooctanoate = H2O + 4-(hydroxymethyl)-3-(5-methylhexanoyl)-5H-furan-2-one
